Pathway figure: Omics datasets containing multiple time points can be presented in the form of omics popups on individual full-detail pathway diagrams
Paper: The MetaCyc database of metabolic pathways and enzymes and the BioCyc collection of pathway/genome databases. Ron Caspi, et al. Nucleic Acids Res. 2016 Jan 4;44(Database issue):D471-D480. PMC4702838, Figure 3
Automatic matches of the figure's words to Homo sapiens gene names (unchecked): PI3, CISH, SDHC, PDGFB, SDHD, SDHB, WDTC1, SDHA, CIT, FH

Caption: Omics datasets containing multiple time points can be presented in the form of omics popups on individual full-detail pathway diagrams. The user can select from several layouts and drag the popups to modify their location.
